GPC2 (glypican 2)
Signalling relations curated in SPIKE. Organism: Homo sapiens.

Member of: Glypicans (family)
Interacts with: DPP4 [PMID 18275857]